CCL26: innate immunity interactions
Curated in InnateDB. Organism: Homo sapiens.

- CCL26 physically associates with APP (physical association). protein array, PMID 21832049
- CCL26 physically associates with CCR1 (physical association). competition binding, precursor B cell, PMID 15039444
- CCL26 physically associates with CCR2 (physical association). competition binding, precursor B cell, PMID 12689946
- CCL26 physically associates with CCR3 (physical association). competition binding, PMID 16102831
- CCL26 physically associates with CCR3 (physical association). competition binding, precursor B cell, PMID 10488147
- CCL26 physically associates with CCR5 (physical association). competition binding, precursor B cell, PMID 15039444
- CCL26 physically associates with CX3CR1 (physical association). competition binding, precursor B cell, PMID 20974991
- STAT6 binds to CCL26 promoter (transcriptional regulation). electrophoretic mobility shift assay, epithelial cell, colonic adenocarcinoma cell line, PMID 16084752
- STAT6 binds to CCL26 promoter (transcriptional regulation). electrophoretic mobility shift assay, fibroblast, PMID 11544308